Organism: Gluconacetobacter diazotrophicus (strain ATCC 49037 / DSM 5601 / CCUG 37298 / CIP 103539 / LMG 7603 / PAl5)

Member: Elongation factor P, gene efp (GDI0507), UniProt A9H6E1
  Location: Cytoplasm
  Function: Involved in peptide bond synthesis. Stimulates efficient translation and peptide-bond synthesis on native or reconstituted 70S ribosomes in vitro. Probably functions indirectly by altering the affinity of the ribosome for aminoacyl-tRNA, thus increasing their reactivity as acceptors for peptidyl transferase.
  Evidence for the pathway: by sequence model

Pathway: polypeptide chain elongation (protein biosynthesis) in Gluconacetobacter diazotrophicus (strain ATCC 49037 / DSM 5601 / CCUG 37298 / CIP 103539 / LMG 7603 / PAl5).
